Organism: Escherichia coli K-12 MG1655
General function: cellular response to DNA damage stimulus

Gene Ontology:
Function: cellular response to DNA damage stimulus; integral component of membrane; plasma membrane

Protein: Protein ElaB (elaB, b2266, UniProt P0AEH5)